Pathway figure: Mechanism of apoptosis induction by Vesicular stomatitis virus (VSV) in the infected cell
Paper: Oncotargeting by Vesicular Stomatitis Virus (VSV): Advances in Cancer Therapy. Suman Bishnoi, et al. Viruses. 2018 Feb;10(2):90. PMC5850397, F1
Text mining of the figure suggests these Homo sapiens genes: BID, RAE1, NUP98

Caption: Mechanism of apoptosis induction by Vesicular stomatitis virus (VSV) in the infected cell. The figure depicts possible mechanisms by which VSV could induce apoptosis in infected cells. Depending on the context, either the intrinsic or extrinsic pathway of apoptosis is activated. Mcl-1: Induced myeloid leukemia cell differentiation protein 1; Apaf-1: Apoptotic protease activating factor 1; Bak: BCL2 antagonistic/killer; Bcl-XL: B-cell lymphoma-extra-large; eIF4F: eukaryotic initiation factor 4F; Nup98: nucleoprotein 98; Rae 1: ribonucleic acid export 1.
